Dimethylallyl diphosphate biosynthesis in Acinetobacter baumannii (strain AB307-0294)

Class: Isoprenoid biosynthesis

Sub-pathway: dimethylallyl diphosphate from (2E)-4-hydroxy-3-methylbutenyl diphosphate
Step 1 of 1: 4-hydroxy-3-methylbut-2-enyl diphosphate reductase, gene ispH (ABBFA_000341), UniProt B7GVR1, EC 1.17.7.4
  isopentenyl diphosphate + 2 oxidized [2Fe-2S]-[ferredoxin] + H2O = (2E)-4-hydroxy-3-methylbut-2-enyl diphosphate + 2 reduced [2Fe-2S]-[ferredoxin] + 2 H(+) [RHEA:24488]
  dimethylallyl diphosphate + 2 oxidized [2Fe-2S]-[ferredoxin] + H2O = (2E)-4-hydroxy-3-methylbut-2-enyl diphosphate + 2 reduced [2Fe-2S]-[ferredoxin] + 2 H(+) [RHEA:24825]
  Cofactors: [4Fe-4S] cluster
  Evidence for the pathway: by sequence model
